Cytoplasmic aconitate hydratase (ACO1, UniProt P21399)

Organism: Homo sapiens
Cofactors: 4Fe-4S
EC: 4.2.1.3

Function
Iron sensor. Binds a 4Fe-4S cluster and functions as aconitase when cellular iron levels are high. Functions as mRNA binding protein that regulates uptake, sequestration and utilization of iron when cellular iron levels are low. Binds to iron-responsive elements (IRES) in target mRNA species when iron levels are low. Binding of a 4Fe-4S cluster precludes RNA binding. Catalyzes the isomerization of citrate to isocitrate via cis-aconitate (By similarity).

Reactions catalysed
Citric acid => Isocitric acid